MNXR199671: reaction in the MetaNetX namespace

Reaction: choline sulfate (MNXM1364530) + a reduced two electron carrier (MNXM36) = (S)-3-{[2-(1,1-dimethylallyl)-indol-3-yl]methyl}-6,7,8,8a-tetrahydropyrrolo[1,2-a]pyrazin-1-one (MNXM748058) + Acceptor (MNXM8975)
Not balanced or not checked.
Compounds:
- choline sulfate (MNXM1364530; chebi:16822), C5H13NO4S, charge 0, SMILES C[N+](C)(C)CCOS(=O)(=O)[O-]
- a reduced two electron carrier (MNXM36; metacycM:Donor-H2), H4*, charge 0, SMILES [H][*]([H])([H])[H]
- (S)-3-{[2-(1,1-dimethylallyl)-indol-3-yl]methyl}-6,7,8,8a-tetrahydropyrrolo[1,2-a]pyrazin-1-one (MNXM748058; chebi:145655), C21H25N3O, charge 0, SMILES C=CC(C)(C)C1=C(CC2=CN3CCC[C@H]3C(=O)N2)C2=C(C=CC=C2)N1
- Acceptor (MNXM8975; keggC:C00028)

The same reaction in each source database:
- MetaCyc RXN-22950: (S)-3-{[2-(1,1-dimethylallyl)-indol-3-yl]methyl}-6,7,8,8a-tetrahydropyrrolo[1,2-a]pyrazin-1-one + an oxidized electron carrier => 1-hydroxy-3-{[2-(1,1-dimethylallyl)-indol-3-yl]methyl}-6H,7H,8H-5lambda5-pyrrolo[1,2-a]pyrazine + a reduced two electron carrier
